bis(quercetinato)oxovanadium(IV)
Mus musculus, Comparative Toxicogenomics Database, MeSH C517295

Bis(quercetinato)oxovanadium(IV) results in decreased activity of protein:
- Cat (PMID 17565414)

Bis(quercetinato)oxovanadium(IV) results in decreased expression of mRNA:
- G6pc1 (PMID 17565414)

Bis(quercetinato)oxovanadium(IV) results in increased expression of mRNA:
- Gck (PMID 17565414)
